Heme A biosynthesis in Chelativorans sp. (strain BNC1)

Class: Porphyrin-containing compound metabolism

Sub-pathway: heme A from heme O
Step 1 of 1: Heme A synthase, gene ctaA (Meso_1160), UniProt Q11J69, EC 1.17.99.9
  Fe(II)-heme o + 2 A + H2O => Fe(II)-heme a + 2 AH2 [RHEA:63388]
  Cofactors: heme b
  Location: Cell membrane; Multi-pass membrane protein
  Function: Catalyzes the conversion of heme O to heme A by two successive hydroxylations of the methyl group at C8. The first hydroxylation forms heme I, the second hydroxylation results in an unstable dihydroxymethyl group, which spontaneously dehydrates, resulting in the formyl group of heme A.
  Evidence for the pathway: by sequence model
